Cellular and molecular features of autophagy
Selective Host Cell Death by Staphylococcus aureus: A Strategy for Bacterial Persistence. Dominique Missiakas, et al. Front Immunol. 2020;11:621733. PMC7859115, F3

Cellular and molecular features of autophagy. Autophagy can be triggered by various stimuli, including starvation, oxidative stress, pathogens, or pathogen-derived products. The autophagic signaling process can also be initiated in response to intracellular staphylococci and their secreted toxins. Release of toxins and other virulence determinants presumably prevents maturation of autophagosomes thereby boosting staphylococcal escape from these structures. Key factors and crucial steps of the autophagy pathway are highlighted.

Automatic matches of the figure's words to Homo sapiens gene names (unchecked): MTOR, ATG13, ATG101, ULK1, ATG5, ATG12, ATG16L1
